Type: protein
Organism: Homo sapiens

Targets:
1. [this protein] is a component of Neuronal nicotinic acetylcholine receptor complex, alpha3-alpha6-beta2-beta3 (complex). PMID 25460185
2. [this protein] is a component of Neuronal nicotinic acetylcholine receptor complex, alpha3-alpha6-beta4 (complex). PMID 25460185

Regulator: CHRNA6
Identifier: Q15825
Protein name: Neuronal acetylcholine receptor subunit alpha-6